MNXR157796: Transport of GlnTrpGlu, Extracellular

Reaction: PMF [side 1] + Glutaminyl-Tryptophanyl-Glutamate [side 1] = PMF [side 2] + Glutaminyl-Tryptophanyl-Glutamate [side 2]
Mass and charge balanced. Transport between compartments.

The same reaction in each source database:
- BiGG GLNTRPGLUt (Transport of GlnTrpGlu, Extracellular): H+ [cytosol] + Glutaminyl-Tryptophanyl-Glutamate [cytosol] = H+ [extracellular] + Glutaminyl-Tryptophanyl-Glutamate [extracellular]
- VMH GLNTRPGLUt: h [extracellular] + Glutaminyl-Tryptophanyl-Glutamate [extracellular] => h [cytosol] + Glutaminyl-Tryptophanyl-Glutamate [cytosol]
